Phospholipid metabolism in Mycoplasmoides pneumoniae (strain ATCC 29342 / M129 / Subtype 1) (Mycoplasma pneumoniae)

Class: Lipid metabolism

Member: Phosphate acyltransferase, gene plsX (MPN_546), UniProt P75232, EC 2.3.1.274
  a fatty acyl-[ACP] + phosphate = an acyl phosphate + holo-[ACP] [RHEA:42292]
  Location: Cytoplasm
  Evidence for the pathway: by sequence model
Member: Glycerol-3-phosphate acyltransferase, gene plsY (MPN_350), UniProt P75428, EC 2.3.1.275
  an acyl phosphate + sn-glycerol 3-phosphate = a 1-acyl-sn-glycero-3-phosphate + phosphate [RHEA:34075]
  Location: Cell membrane; Multi-pass membrane protein
  Function: Catalyzes the transfer of an acyl group from acyl-phosphate (acyl-PO(4)) to glycerol-3-phosphate (G3P) to form lysophosphatidic acid (LPA). This enzyme utilizes acyl-phosphate as fatty acyl donor, but not acyl-CoA or acyl-ACP.
  Evidence for the pathway: by sequence model
